Text mining of the figure suggests these Homo sapiens genes: CD36, IRS1, IRS2, PDPK1, FOXO1, MTOR

Caption: The signaling pathway of insulin action and the selective impairment of insulin receptor substrate (IRS)-protein kinase B (Akt) signaling pathway in insulin resistance. (A) It shows that insulin binding to the insulin receptor α subunit on the target cell surface activates the receptor subunit tyrosine kinase, leading to the autophosphorylation and phosphorylation of the IRS1/2, which activates the phosphatidylinositol 3-kinase (PI3K)/Akt pathway and the RAS/mitogen-activated protein kinase (MAPK) pathway. (B) It shows that in insulin-resistant state, PI3K/Akt signaling is impaired, but the MAPK pathway is preserved, which may lead to a mitogenic-promoting effect of insulin in endothelial cells involved in vascular injury. GDP, guanosine 5´-diphosphate; GTP, guanosine 5´-triphosphate; PIP3, phosphatidylinositol 3,4,5-trisphosphate; GLUT-4, glucose transporter-4; RaF, rapidly accelerated fibrosarcoma; MEK, mitogen-activated protein kinase; PDPK1, phosphoinositide dependent protein kinase 1; ASC16, 6-O-ascorbyl palmitate ester; ERK, extracellular regulated kinase; eNOS, endothelial nitric oxide synthase; NF-κB, nuclear factor-κB; FoxO1, forkhead transcription factor O1; mTOR, mammalian target of rapamycin; GSK-3β, glycogen synthase kinase-3β; FFA, free fatty acid; CD36, cluster differentiation protein 36; PPAR, peroxisome proliferator-activated receptor
Paper: Primordial Drivers of Diabetes Heart Disease: Comprehensive Insights into Insulin Resistance. Yajie Fan, et al. Diabetes Metab J. 2024 Jan;48(1). PMC10850268, F1
Pathway figure: Signaling pathway of insulin action and the selective impairment of insulin receptor substrate (IRS)-protein kinase B (Akt) signaling pathway in insulin resistance
